Kinetic measurements of one enzymatic reaction
Taxus cuspidata: taxadiene 5alpha-hydroxylase (EC 1.14.14.176), T5aOH (Q6WG30). Source: Cytochrome p450 taxadiene 5alpha-hydroxylase, a mechanistically unusual monooxygenase catalyzing the first oxygenation step of taxol biosynthesis (PMID 15123267).
  forward direction

Reaction: Taxa-4(20),11(12)-diene + Taxadiene 5alpha-hydroxylase <-> Enzyme-ligand complex (SABIO-RK)